GalSEGLx
KEGG glycan G11613
Also called: (Gal)3 (Glc)1 (LFuc)1 (Cer)1

## Properties
- Mass: 794.7 (Cer)
- Composition: (Gal)3 (Glc)1 (LFuc)1 (Cer)1

## Cross-references
- GlyTouCan: G30880YI
- JCGGDB: JCGG-STR015654
- LipidBank: GSG1072
- GlycoEpitope: EP0319

## References
- Iriko H et al. Chemical structures and immunolocalization of glycosphingolipids isolated from Diphyllobothrium hottai adult worms and plerocercoids. Eur J Biochem 269:3549-59 (2002) PMID:12135495
